Ghsr
Organism: Mus musculus
Protein name: Growth hormone secretagogue receptor type 1

Ligands in cell-cell communication lists:
- Ghrl (Appetite-regulating hormone): listed by Baccin 2020, Cain 2020, CellChatDB v2, CellTalkDB, ConnectomeDB2025, LIANA mouse consensus, NicheNet v1, OmniPath ligrecextra, Skelly 2018, Yuzwa 2016; GHRELIN signalling; secreted signaling; KEGG: mmu04080; inferred from the human pair; stimulation; secreted ligand; curators' verdict: not expressed; PMID 29233536, 26425125, 10604470, 11227737, 11314756, 12907757, 15905359, 21402696, 10628755, 34417468, 15070777, 35027551
- Cort (Cortistatin): listed by Baccin 2020, Cain 2020, CellTalkDB, ConnectomeDB2025, LIANA mouse consensus, NicheNet v1, OmniPath ligrecextra, Skelly 2018, Yuzwa 2016; inferred from the human pair; stimulation; secreted ligand; curators' verdict: not expressed; PMID 17632010, 11227737, 12161511
- Ghrh (Somatoliberin): listed by CellChatDB v2, ConnectomeDB2025, LIANA mouse consensus; GHRH signalling; secreted signaling; inferred from the human pair; PMID 19088192
- Leap2 (Liver-expressed antimicrobial peptide 2): listed by ConnectomeDB2025, LIANA mouse consensus; PMID 29233536
- Agt (Angiotensinogen): listed by NicheNet v1; predicted
- Anxa1 (Annexin A1): listed by NicheNet v1; predicted
- App (Amyloid-beta precursor protein): listed by NicheNet v1; predicted
- Avp (Vasopressin-neurophysin 2-copeptin): listed by NicheNet v1; predicted
- Cck (Cholecystokinin): listed by NicheNet v1; predicted
- Edn1 (Endothelin-1): listed by NicheNet v1; predicted
- Edn2 (Endothelin-2): listed by NicheNet v1; predicted
- Edn3 (Endothelin-3): listed by NicheNet v1; predicted
- F2 (Prothrombin): listed by NicheNet v1; predicted
- Gast (Gastrin): listed by NicheNet v1; predicted
- Gcg (Pro-glucagon): listed by NicheNet v1; predicted
- Gnrh1 (Progonadoliberin-1): listed by NicheNet v1; predicted
- Grp (Gastrin-releasing peptide): listed by NicheNet v1; predicted
- Hcrt (Hypocretin neuropeptide precursor): listed by NicheNet v1; predicted
- Kiss1 (Metastasis-suppressor KiSS-1): listed by NicheNet v1; predicted
- Kng1 (Kininogen-1): listed by NicheNet v1; predicted
- Nmb (Neuromedin-B): listed by NicheNet v1; predicted
- Nms (Neuromedin-S): listed by NicheNet v1; predicted
- Nmu (Neuromedin-U): listed by NicheNet v1; predicted
- Npff (Pro-FMRFamide-related neuropeptide FF): listed by NicheNet v1; predicted
- Nps (Neuropeptide S): listed by NicheNet v1; predicted
- Nts (Neurotensin/neuromedin N): listed by NicheNet v1; predicted
- Oxt (Oxytocin-neurophysin 1): listed by NicheNet v1; predicted
- Penk (Proenkephalin-A): listed by OmniPath ligrecextra
- Pmch (Pro-MCH): listed by NicheNet v1; predicted
- Prok1 (Prokineticin-1): listed by NicheNet v1; predicted
- Prok2 (Prokineticin-2): listed by NicheNet v1; predicted
- Qrfp (Orexigenic neuropeptide QRFP): listed by NicheNet v1; predicted
- Saa1 (Serum amyloid A-1 protein): listed by NicheNet v1; predicted
- Tac1 (Protachykinin-1): listed by NicheNet v1; predicted
- Tac2: listed by NicheNet v1; predicted
- Trh (Pro-thyrotropin-releasing hormone): listed by NicheNet v1; predicted
- Uts2 (Urotensin-2): listed by NicheNet v1; predicted
- Uts2b (Urotensin-2B): listed by NicheNet v1; predicted
- Xcl1 (Lymphotactin): listed by NicheNet v1; predicted